Relations of Homo sapiens MGAM in Recon X, through Pathway Commons
These relations were computed from reaction records, so a cited paper may support only one of the underlying steps.

MGAM catalyses a step that follows the step catalysed by AMY1A [PMID 385176, 890964, 2452973, 3143729, 3897250, 8368500 and 4 more]; AMY1B [PMID 385176, 890964, 2452973, 3143729, 3897250, 8368500 and 4 more]; AMY1C [PMID 385176, 890964, 2452973, 3143729, 3897250, 8368500 and 4 more]; AMY2A [PMID 385176, 890964, 2452973, 3143729, 3897250, 8368500 and 4 more]; AMY2B [PMID 385176, 890964, 2452973, 3143729, 3897250, 8368500 and 4 more]; LYZL1 [PMID 385176, 890964, 3143729, 8528071]; SI [PMID 807575, 3143729, 3897250, 9446624, 12547908]; SLC2A3 [PMID 3143729, 3170580, 8504756, 9230074, 10421229, 12750891].
MGAM catalyses a step that precedes the step catalysed by AMY1A [PMID 385176, 890964, 1560017, 3143729, 8528071]; AMY1B [PMID 385176, 890964, 1560017, 3143729, 8528071]; AMY1C [PMID 385176, 890964, 1560017, 3143729, 8528071]; AMY2A [PMID 385176, 890964, 1560017, 3143729, 8528071]; AMY2B [PMID 385176, 890964, 1560017, 3143729, 8528071]; FASN [PMID 1560017, 3109378, 3143729]; LYZL1 [PMID 385176, 890964, 1560017, 3143729, 8528071]; SLC2A1 [PMID 1560017, 1701966, 1756912, 1918382, 2182619, 2656669 and 53 more]; SLC2A10 [PMID 1560017, 1701966, 1756912, 1918382, 2182619, 2656669 and 52 more]; SLC2A11 [PMID 1560017, 1634504, 1695905, 1701966, 2182619, 2656669 and 28 more]; SLC2A12 [PMID 1560017, 1701966, 1756912, 1918382, 2182619, 2656669 and 50 more]; SLC2A14 [PMID 1560017, 1701966, 1756912, 1918382, 2182619, 2656669 and 50 more]; SLC2A2 [PMID 1560017, 1634504, 1695905, 1701966, 1756912, 1918382 and 53 more]; SLC2A3 [PMID 1560017, 1701966, 1756912, 1918382, 2182619, 2656669 and 50 more]; SLC2A4 [PMID 1560017, 1701966, 1756912, 1918382, 2182619, 2656669 and 50 more]; SLC2A5 [PMID 1560017, 1634504, 1695905, 1701966, 2182619, 3143729 and 11 more]; SLC2A6 [PMID 1560017, 1701966, 1756912, 1918382, 2182619, 2656669 and 50 more]; SLC2A7 [PMID 1560017, 1634504, 1695905, 1701966, 2182619, 2656669 and 28 more]; SLC2A8 [PMID 1560017, 1634504, 1695905, 1701966, 1756912, 1918382 and 53 more]; SLC2A9 [PMID 1560017, 1701966, 2182619, 2656669, 3103217, 3143729 and 25 more]; SLC5A1 [PMID 1415574, 1560017, 2490366, 3143729, 3897250, 8063771 and 14 more]; SLC5A10 [PMID 1372904, 1415574, 1560017, 3143729, 7537337, 7789985 and 5 more]; SLC5A12 [PMID 1372904, 1415574, 1560017, 3143729, 7537337, 7789985 and 5 more]; SLC5A2 [PMID 1372904, 1415574, 1560017, 3143729, 3897250, 7537337 and 13 more]; SLC5A3 [PMID 1372904, 1415574, 1560017, 3143729, 7537337, 7789985 and 5 more].
MGAM catalyses a step that precedes the step catalysed by SLC5A9 [PMID 1372904, 1415574, 1560017, 3143729, 3897250, 7537337 and 12 more].
MGAM controls consumption of alpha-maltotriose [PMID 3143729, 3897250, 12547908]; maltose [PMID 3143729, 3897250, 12547908]; sucrose [PMID 1560017, 3143729].
MGAM controls production of D-fructose [PMID 1560017, 3143729]; D-glucopyranose [PMID 1560017, 3143729, 4743896, 6814909]; maltose [PMID 3143729, 3897250, 12547908].